EC 3.5.5.5: arylacetonitrilase

Reaction catalysed:
- 4-chlorophenylacetonitrile + 2 H2O = 4-chlorophenylacetate + NH4(+)
Comments:
- Requires thiol compounds.
- Also hydrolyzes other 4-substituted phenylacetonitriles, thien-2-ylacetonitrile, tolylacetonitriles, and, more slowly, benzyl cyanide.
Class: Hydrolases (EC 3.-.-.-) > Acting on carbon-nitrogen bonds, other than peptide bonds (EC 3.5.-.-) > In nitriles (EC 3.5.5.-)
Rhea reactions: 4-chlorophenylacetonitrile + 2 H2O = 4-chlorophenylacetate + NH4(+) (RHEA:20657)

Swiss-Prot proteins (10 in 9 organisms):
- Aspergillus kawachii (strain NBRC 4308) (White koji mold) (Aspergillus awamori var. kawachi): nit2 (G7X8S6)
- Aspergillus niger (strain ATCC MYA-4892 / CBS 513.88 / FGSC A1513): An16g00550 (A2R6M7), An18g01740 (A2RA31)
- Aspergillus oryzae (strain ATCC 42149 / RIB 40) (Yellow koji mold): AO090020000385 (Q2U4D6)
- Auricularia subglabra (strain TFB-10046 / SS5) (White-rot fungus) (Auricularia delicata (strain TFB10046)): nit (A0A0P1DJE3)
- Fusarium vanettenii (strain ATCC MYA-4622 / CBS 123669 / FGSC 9596 / NRRL 45880 / 77-13-4) (Fusarium solani subsp. pisi): NECHADRAFT_80653 (C7YS90)
- Hypocrea virens (strain Gv29-8 / FGSC 10586) (Gliocladium virens) (Trichoderma virens): TRIVIDRAFT_77162 (G9N4E3)
- Macrophomina phaseolina (strain MS6) (Charcoal rot fungus): MPH_08355 (K2QXC4)
- Neurospora crassa (strain ATCC 24698 / 74-OR23-1A / CBS 708.71 / DSM 1257 / FGSC 987): B23G1.100 (V5IPE4)
- Trichophyton mentagrophytes (strain ATCC MYA-4681 / CBS 112371) (Arthroderma benhamiae): ARB_02388 (D4B1Q8)
